Pathway figure: Endocytic and secretory pathways
Paper: Exosome Biogenesis, Regulation, and Function in Viral Infection. Marta Alenquer, et al. Viruses. 2015 Sep;7(9):5066-5083. PMC4584306, F1
Candidate Mus musculus genes, from OCR of the figure and alias matching: Rab25, Rab35, Rab7, Mv, Rab9

Caption: The endocytic and secretory pathways. Cargo binds to the plasma membrane, is endocytosed by a plethora of processes and, independently of the entry route, is transported to early endosomes (EE). From this sub-compartment, cargo is sorted to one of three destinations: recycling, degradation, or secretion. These routes require maturation of the EE into recycling endosomes or multivesicular bodies (MVBs), which can either fuse with lysosomes (L) to generate endolysosomes (EL) or with the plasma membrane to release intraluminal vesicles to the milieu as exosomes. The membranes of the sub-compartments of the endocytic pathway have different compositions. Specific members of the Rab GTPase family, for example, are differentially enriched in each sub-compartment: Rab5 is enriched in EE; Rab7 in MVBs; Rab11, Rab25, Rab4, and Rab35 in the slow and rapid recycling routes; and Rab27a/b in MVBs. Rab9 is present in vesicles destined for retrograde transport to the trans-Golgi network (TGN). In uninfected cells, interfering with these Rabs affects exosome release. Many viruses use these Rabs in diverse steps of the viral life cycle, although whether this usage impacts in exosomal release has not been investigated. For example, at late stages of infection, viruses such as IAV, RSV, Sendai virus (SeV), and Andes virus (ANDV) were shown to hijack Rab11 vesicles to transport their progeny RNA to the cell surface. HIV, HSV1, and human cytomegalovirus (HCMV) were shown to require Rab27a/b vesicles for assembly. Human herpes 6 (HHV-6) virions were shown to be secreted upon fusion of MVB with the plasma membrane, together with exosomes.
